Organism: Schizosaccharomyces pombe (strain 972 / ATCC 24843) (Fission yeast)

Sub-pathway: protein N(6)-(lipoyl)lysine from octanoyl-[acyl-carrier-protein]
Step 1 of 2: Probable octanoyltransferase, gene SPAC4F10.05c, UniProt O36017, EC 2.3.1.181
  octanoyl-[ACP] + L-lysyl-[protein] = N(6)-octanoyl-L-lysyl-[protein] + holo-[ACP] + H(+) [RHEA:17665]
  Function: Catalyzes the transfer of endogenously produced octanoic acid from octanoyl-acyl-carrier-protein onto the lipoyl domains of lipoate-dependent enzymes. Lipoyl-ACP can also act as a substrate although octanoyl-ACP is likely to be the physiological substrate (By similarity).
Step 2 of 2: Lipoyl synthase, mitochondrial, gene lip5, UniProt O13642, EC 2.8.1.8
  [[Fe-S] cluster scaffold protein carrying a second [4Fe-4S](2+) cluster] + N(6)-octanoyl-L-lysyl-[protein] + 2 oxidized [2Fe-2S]-[ferredoxin] + 2 S-adenosyl-L-methionine + 4 H(+) = [[Fe-S] cluster scaffold protein] + N(6)-[(R)-dihydrolipoyl]-L-lysyl-[protein] + 4 Fe(3+) + 2 hydrogen sulfide + 2 5'-deoxyadenosine + 2 L-methionine + 2 reduced [2Fe-2S]-[ferredoxin] [RHEA:16585]
  Cofactors: [4Fe-4S] cluster
  Location: Mitochondrion
  Function: Catalyzes the radical-mediated insertion of two sulfur atoms into the C-6 and C-8 positions of the octanoyl moiety bound to the lipoyl domains of lipoate-dependent enzymes, thereby converting the octanoylated domains into lipoylated derivatives.
  Evidence for the pathway: by sequence model

Pathway: protein lipoylation via endogenous pathway (protein modification) in Schizosaccharomyces pombe (strain 972 / ATCC 24843) (Fission yeast).
